Organism: Fervidobacterium nodosum Rt17-B1
Source: RegPrecise 3
Regulator type: RNA regulatory element
Size: 4 genes in 1 operons
Method: comparative genomics reconstruction; positions are relative to the first gene's start codon

Regulated operons:
- ribD-ribE-ribBA-ribH. Element: GGTACTCTCGGGGCA... at -239 (score 119.8). Genes: ribD (Fnod_1415): Diaminohydroxyphosphoribosylaminopyrimidine deaminase (EC 3.5.4.26) / 5-amino-6-(5-phosphoribosylamino)uracil reductase (EC 1.1.1.193); ribE (Fnod_1416): Riboflavin synthase alpha chain (EC 2.5.1.9); ribBA (Fnod_1417): 3,4-dihydroxy-2-butanone 4-phosphate synthase / GTP cyclohydrolase II (EC 3.5.4.25); ribH (Fnod_1418): 6,7-dimethyl-8-ribityllumazine synthase (EC 2.5.1.9).

Regulon: FMN regulon
Biological process: Riboflavin biosynthesis
Effector: Flavin mononucleotide
Regulator family: RF00050
Regulog: FMN - Thermotogales
